Reaction: prephenate [side 1] = prephenate [side 2]
Mass and charge balanced. Transport between compartments.
Compounds:
- prephenate (MNXM737312; chebi:29934), C10H8O6, charge -2, SMILES O=C([O-])C(=O)C[C@]1(C(=O)[O-])C=C[C@@H](O)C=C1

The same reaction in each source database:
- BiGG: Prephenate [chloroplast] = Prephenate [cytosol]
- ModelSEED: Prephenate [inside] = Prephenate [outside]

Names: Prephenate transport, chloroplast; prephenate transport, chloroplast; R_PPHNth; prephenate transport

Source identifiers: BiGG PPHNth, ModelSEED rxn34400
MetaNetX MNXR103110
